2-deoxy-D-ribose 1-phosphate degradation in Actinobacillus pleuropneumoniae serotype 7 (strain AP76)

Class: Carbohydrate degradation

Sub-pathway: D-glyceraldehyde 3-phosphate and acetaldehyde from 2-deoxy-alpha-D-ribose 1-phosphate
Step 2 of 2: Deoxyribose-phosphate aldolase, gene deoC (APP7_1072), UniProt B3H1P7, EC 4.1.2.4
  2-deoxy-D-ribose 5-phosphate = D-glyceraldehyde 3-phosphate + acetaldehyde [RHEA:12821]
  Location: Cytoplasm
  Evidence for the pathway: by sequence model
